Organism: Enterococcus faecalis (strain ATCC 700802 / V583)

Member: Polyisoprenyl-teichoic acid--peptidoglycan teichoic acid transferase TagU, gene tagU (EF_1212), UniProt Q836A6, EC 2.7.8.-
  Location: Cell membrane; Single-pass type II membrane protein
  Function: May catalyze the final step in cell wall teichoic acid biosynthesis, the transfer of the anionic cell wall polymers (APs) from their lipid-linked precursor to the cell wall peptidoglycan (PG).
  Evidence for the pathway: by sequence model

Pathway: Cell wall biogenesis in Enterococcus faecalis (strain ATCC 700802 / V583).
